Organism: Yersinia pestis

Member: 3-ketoacyl-CoA thiolase, gene fadA (YPO3767), UniProt Q8ZAM9, EC 2.3.1.16
  an acyl-CoA + acetyl-CoA = a 3-oxoacyl-CoA + CoA [RHEA:21564]
  Location: Cytoplasm
  Function: Catalyzes the final step of fatty acid oxidation in which acetyl-CoA is released and the CoA ester of a fatty acid two carbons shorter is formed. Involved in the aerobic and anaerobic degradation of long-chain fatty acids (By similarity).
  Evidence for the pathway: by sequence model
Member: Fatty acid oxidation complex subunit alpha, gene fadB (YPO3766), UniProt Q8ZAN0, EC 4.2.1.17, 5.1.2.3, 5.3.3.8, 1.1.1.35
  a (3S)-3-hydroxyacyl-CoA + NAD(+) = a 3-oxoacyl-CoA + NADH + H(+) [RHEA:22432]
  a (3S)-3-hydroxyacyl-CoA = a (2E)-enoyl-CoA + H2O [RHEA:16105]
  a 4-saturated-(3S)-3-hydroxyacyl-CoA = a (3E)-enoyl-CoA + H2O [RHEA:20724]
  (3S)-3-hydroxybutanoyl-CoA = (3R)-3-hydroxybutanoyl-CoA [RHEA:21760]
  a (3Z)-enoyl-CoA = a 4-saturated (2E)-enoyl-CoA [RHEA:45900]
  a (3E)-enoyl-CoA = a 4-saturated (2E)-enoyl-CoA [RHEA:45228]
  Function: Involved in the aerobic and anaerobic degradation of long-chain fatty acids via beta-oxidation cycle. Catalyzes the formation of 3-oxoacyl-CoA from enoyl-CoA via L-3-hydroxyacyl-CoA. It can also use D-3-hydroxyacyl-CoA and cis-3-enoyl-CoA as substrate.
  Evidence for the pathway: by sequence model
Member: Long-chain-fatty-acid--CoA ligase, gene fadD (YPO2074), UniProt Q8ZES9, EC 6.2.1.3
  a long-chain fatty acid + ATP + CoA = a long-chain fatty acyl-CoA + AMP + diphosphate [RHEA:15421]
  Cofactors: Mg(2+)
  Location: Membrane; Peripheral membrane protein
  Evidence for the pathway: by similarity
Member: Acyl-coenzyme A dehydrogenase, gene fadE (YPO3244), UniProt Q8ZBY6, EC 1.3.8.7, 1.3.8.8
  a medium-chain 2,3-saturated fatty acyl-CoA + oxidized [electron-transfer flavoprotein] + H(+) = a medium-chain (2E)-enoyl-CoA + reduced [electron-transfer flavoprotein] [RHEA:14477]
  a long-chain 2,3-saturated fatty acyl-CoA + oxidized [electron-transfer flavoprotein] + H(+) = a long-chain (2E)-enoyl-CoA + reduced [electron-transfer flavoprotein] [RHEA:17721]
  Cofactors: FAD
  Function: Catalyzes the dehydrogenation of acyl-coenzymes A (acyl-CoAs) to 2-enoyl-CoAs, the first step of the beta-oxidation cycle of fatty acid degradation. Is required for the utilization of medium- and long-chain fatty acids as sole carbon sources for growth.
  Evidence for the pathway: by similarity
Member: 3-ketoacyl-CoA thiolase, gene fadI (YPO2746), UniProt Q8ZD46, EC 2.3.1.16
  an acyl-CoA + acetyl-CoA = a 3-oxoacyl-CoA + CoA [RHEA:21564]
  Location: Cytoplasm
  Function: Catalyzes the final step of fatty acid oxidation in which acetyl-CoA is released and the CoA ester of a fatty acid two carbons shorter is formed.
  Evidence for the pathway: by sequence model
Member: Fatty acid oxidation complex subunit alpha, gene fadJ (YPO2747), UniProt Q8ZD45, EC 4.2.1.17, 5.1.2.3, 1.1.1.35
  a (3S)-3-hydroxyacyl-CoA = a (2E)-enoyl-CoA + H2O [RHEA:16105]
  a 4-saturated-(3S)-3-hydroxyacyl-CoA = a (3E)-enoyl-CoA + H2O [RHEA:20724]
  a (3S)-3-hydroxyacyl-CoA + NAD(+) = a 3-oxoacyl-CoA + NADH + H(+) [RHEA:22432]
  (3S)-3-hydroxybutanoyl-CoA = (3R)-3-hydroxybutanoyl-CoA [RHEA:21760]
  Location: Cytoplasm
  Evidence for the pathway: by sequence model

Pathway: fatty acid beta-oxidation (lipid metabolism) in Yersinia pestis.
